Reaction: 3-oxochol-4-en-24-oyl-CoA (MNXM10109) + Acceptor (MNXM8975) = a reduced two electron carrier (MNXM36) + (22E)-3-oxochola-4,22-dien-24-oyl-CoA (MNXM722941)
Not balanced or not checked.
Compounds:
- 3-oxochol-4-en-24-oyl-CoA (MNXM10109; chebi:86412), C45H66N7O18P3S, charge -4, SMILES C[C@H](CCC(=O)SCCNC(=O)CCNC(=O)[C@H](O)C(C)(C)COP(=O)([O-])OP(=O)([O-])OC[C@H]1O[C@@H](N2C=NC3=C2N=CN=C3N)[C@H](O)[C@@H]1OP(=O)([O-])[O-])[C@H]1CC[C@H]2[C@@H]3CCC4=CC(=O)CC[C@]4(C)[C@H]3CC[C@]12C
- Acceptor (MNXM8975; keggC:C00028)
- a reduced two electron carrier (MNXM36; metacycM:Donor-H2), H4*, charge 0, SMILES [H][*]([H])([H])[H]
- (22E)-3-oxochola-4,22-dien-24-oyl-CoA (MNXM722941; chebi:136759), C45H64N7O18P3S, charge -4, SMILES C[C@H](/C=C/C(=O)SCCNC(=O)CCNC(=O)[C@H](O)C(C)(C)COP(=O)([O-])OP(=O)([O-])OC[C@H]1O[C@@H](N2C=NC3=C2N=CN=C3N)[C@H](O)[C@@H]1OP(=O)([O-])[O-])[C@H]1CC[C@H]2[C@@H]3CCC4=CC(=O)CC[C@]4(C)[C@H]3CC[C@]12C

The same reaction in each source database:
- MetaCyc: 3-oxochol-4-en-24-oyl-CoA + an oxidized electron carrier => 3-oxochol-4,22-dien-24-oyl-CoA + a reduced two electron carrier
- ModelSEED: Acceptor + 3-oxochol-4-en-24-oyl-CoA = 3-oxochol-4,22-dien-24-oyl-CoA + Donor-H2

Names: RXN-12707.c
EC numbers: 1.3.99; 1.3.99.-
Source identifiers: MetaCyc RXN-12707, ModelSEED rxn23123
MetaNetX MNXR140272
